Pathway: heme A biosynthesis
Organism: Rickettsia prowazekii (strain Madrid E)

Class: Porphyrin-containing compound metabolism

Sub-pathway: heme A from heme O
Step 1 of 1: Heme A synthase, gene ctaA (RP257), UniProt Q9ZDR8, EC 1.17.99.9
  Fe(II)-heme o + 2 A + H2O => Fe(II)-heme a + 2 AH2 [RHEA:63388]
  Cofactors: heme b
  Location: Cell membrane; Multi-pass membrane protein
  Evidence for the pathway: by sequence model
